UDP-α-D-galactose biosynthesis

Organism: Arabidopsis thaliana
Source: AraCyc PMN 17

Identifier: PWY-7344
Pathway class: UDP-sugar Biosynthesis
Part of: UDP-sugars interconversion
Linked pathways: UDP-α-D-glucose -> UDP-α-D-glucose biosynthesis
References: PMID 8615692, 9692181

Summary:
Supporting evidence for this pathway in Arabidopsis thaliana col: This pathway is on the list of Accept-If-Predicted Pathways (AIPP) generated for the COMET project, which includes pathways that are present widely throughout the plant kingdom. The AIPP list contains pathways that are automatically accepted if they are predicted for any plant species database. However, AIPP pathways are not automatically imported into databases if they are not predicted by the Pathologic program. Summary from MetaCyc: UDP-α-D-galactose is the activated form of D-galactopyranose. While it is often produced as an intermediate of galactose catabolism (see D-galactose degradation I (Leloir pathway)), this nucleotide sugar is also involved in the production of many types of polysaccharides, glycans, and glycoconjugates in both prokaryotes and eukaryotes. In prokaryotes, UDP-α-D-galactose is a common precursor for O-antigens and S-layer polysaccharides (see superpathway of UDP-glucose-derived O-antigen building blocks biosynthesis), protein glycosylation (see for example protein O-glycosylation (Neisseria)) and cell wall polymers (see mycolyl-arabinogalactan-peptidoglycan complex biosynthesis). A few examples for eukaryotic polysaccharides whose biosynthesis requires UDP-α-D-galactose include xyloglucans (xyloglucan biosynthesis), glycolipids (galactolipid biosynthesis I), glycosaminoglycans (glycosaminoglycan-protein linkage region biosynthesis), glycoalkaloids (α-solanine/α-chaconine biosynthesis), fagopyritols (A series fagopyritols biosynthesis) and saponins (soybean saponin I biosynthesis).

Steps:
1. UDP-α-D-glucose <=> UDP-α-D-galactose (EC 5.1.3.2; UDPGLUCEPIM-RXN)
   enzyme: UDP-glucose 4-epimerase, encoded by UGE1 (AT1G12780.1); inhibited by NADH, UDP-α-D-glucuronate (competitive), UDP-L-arabinose (competitive), UDP (competitive), GTP
   enzyme: UDP-glucose 4-epimerase, encoded by UGE3 (AT1G63180.1), AT3G28530
   enzyme: galactokinase, encoded by AGK1 (AT3G06580); evidence: PMID 9225860, 19509290. Note: Galactokinase is the first committed enzyme of the Leloir pathway of D-galactose metabolism (galactose degradation I (Leloir pathway)). It allows the conversion of galactose into galactose-1-phosphate. Galactose-1-phosphate is known to be interfere with the metabolism of D-hexoses and is a possible cause of galactose toxicity in plants; it has therefore been proposed that galactokinase plays an important role in the regulation of hexose metabolism. The Arabidopsis thaliana AGK1 gene was shown to complement a Saccharomyces cerevisiae Δgal1 galactokinase mutant [PMID 9225860] and its direct activit has been demonstrated in vitro [PMID 19509290].

Genes (7): UGE1, UGE3, AT3G28530, GALK, RHD1, UGE5, UGE2
